Kinase or kinase group: Abl2 (ABL proto-oncogene 2, non-receptor tyrosine kinase)
Species: Homo sapiens
Database: Phospho.ELM

Substrates and sites (3):
- SIVA1 (SIVA1 apoptosis inducing factor): Y34 ELSRGVCAERYSQEVFEKTKR; PMID 11278261
- GPX1 (glutathione peroxidase 1): Y96 KNEEILNSLKYVRPGGGFEPN; PMID 12893824
- CAT (catalase): Y231 KLVNANGEAVYCKFHYKTDQG; Y386 NCPYRARVANYQRDGPMCMQD; PMID 12777400
